SynGO synapse annotation of Nlgn3
GO-CAM causal activity model. Organism: Rattus norvegicus.
Rationale: Fig.5: "Neurexin promotes coaggregation of NL3 with glutamatergic and GABAergic postsynaptic scaffolds." Note: this data is correlational in nature. The annotation relies on the known ability of neurexin-1 to induce clustering and postsynaptic differentiation via neuroligins.. Experimental description: - "Subcellular fractionation from adult rat brain was performed as previously described (Carlin et al., 1980), with minor modifications. Briefly, brains from three adult male rats were homogenized" - "Dissociated hippocampal cultures were prepared from embryonic day 18 (E18) rats."
Gene products: Nlgn3

Annotated activities:
1. activity of Nlgn3 [cell-based assay, confocal microscopy, immunodetection assay: PMID 17897391]
   part of: postsynaptic specialization assembly (occurs in GABA-ergic synapse (part of hippocampal formation)) [PMID 17897391]
2. activity of Nlgn3 [cell-based assay, confocal microscopy, immunodetection assay: PMID 17897391]
   part of: postsynaptic specialization assembly (occurs in glutamatergic synapse (part of hippocampal formation)) [PMID 17897391]